Pathways involved in circRNA degradation
Biogenesis and function of circular RNAs and their implications in the Down syndrome brain. Shahidee Zainal Abidin, et al. Front Genet. 2025 Nov 27;16(NA). PMC12694936, F2

Pathways involved in circRNA degradation. Several cellular mechanisms tightly regulate CircRNA stability. (i) RNAi pathway: AGO2, in association with miRNAs, can guide the degradation of circRNAs, often mediated through GW182, linking circRNAs to post-transcriptional silencing complexes. (ii) m6A modification–dependent degradation: m6A marks on circRNAs recruit the m6A reader YTHDF2, which interacts with HSRP12 and facilitates the recruitment of RNase P/MRP endoribonucleases, thereby promoting selective circRNA decay. (iii) RBP complex–mediated degradation: Several RBP complexes participate in circRNA turnover. For instance, RNase H1 can degrade circRNAs that form DNA–RNA hybrids; UPF1, together with G3BP1, recognises specific circRNA structures to promote their clearance; and RNase L is activated during viral infection, leading to circRNA cleavage and the subsequent release of PKR, which enhances antiviral responses. Created in BioRender. Ling, K. (2025) https://BioRender.com/q5kq0pa

Automatic matches of the figure's words to Homo sapiens gene names (unchecked): AGO2, RNASEH1, YTHDF2, UPF1, RNASEL
